Pathway figure: Schematic diagram depicting IL17RD (Sef) modulation of the TIR signaling pathway
Paper: Interleukin-17 receptor D (Sef) is a multi-functional regulator of cell signaling. Shivangi Pande, et al. Cell Commun Signal. 2021;19:6. PMC7805053, F4
Possible Homo sapiens genes, matched automatically to the figure's text: MAL, MYD88, TRAF6, IRF3, IL17RD, TLR4

Caption: Schematic diagram depicting IL17RD (Sef) modulation of the TIR signaling pathway. IL17RD regulates TIR signaling by interfering with recruitment of upstream and downstream adapter proteins to modulate host immune response. In TLR signaling, IL17RD binds to plasma membrane TLR4 and endosomal TLR3 in resting cells. Upon recognition of extracellular and intracellular microbial components such as LPS and poly I:C, IL17RD associates with adapter proteins MyD88, Mal, TRIF and TRAM to modulate their interaction with TRAF6. Therefore, IL17RD indirectly suppresses the ubiquitination of TRAF6 to inhibit the activation of the canonical NF-κB and non-canonical IRF3 pathways and expression of target genes. With respect to signaling downstream of IL1 ligands from the TIR family, IL17RD regulates activation of the NF-κB pathway downstream of IL1α binding to IL1R, by associating with the IKKβ, IKBα and p50 subunits at the Golgi and restricting pathway activation
